Type: inorganic

Targets:
- 5-HT3A [Htr3a] (allosteric modulator, negative; mouse; decrease in agonist apparent affinity.; PMID 7620711, 11675031)
- 5-HT3A [HTR3A] (allosteric modulator, negative; human; Decrease in agonist apparent affinity.; PMID 10582123)
- CaS receptor [Casr] (agonist, partial agonist; pKd 2.4; rat; PMID 7816802, 2655774)
- GluN2A [GRIN2A] (channel blocker, non-selective; human; GluN2A = GluN2B > GluN2C = GluN2D)
- GluN2B [GRIN2B] (channel blocker, non-selective; human; GluN2A = GluN2B > GluN2C = GluN2D)
- GluN2C [GRIN2C] (channel blocker, non-selective; human; GluN2A = GluN2B > GluN2C = GluN2D)
- GluN2D [GRIN2D] (channel blocker, non-selective; human; GluN2A = GluN2B > GluN2C = GluN2D)
- HCN1 [Hcn1] (channel blocker; pIC50 3.3; mouse; PMID 18579800)
- HCN2 [Hcn2] (channel blocker; pIC50 3.2; mouse; PMID 18579800)
- Kir1.1 [Kcnj1] (channel blocker; pKi 2.2; rat; PMID 21030597)
- Kir1.1 [Kcnj1] (channel blocker; pKi 2.3; rat; PMID 21030597, 8057249)
- Kir2.1 [Kcnj2] (channel blocker, antagonist, non-selective; pKd 4.8; mouse; PMID 7748552)
- Kir2.2 [KCNJ12] (inhibitor, non-selective; pIC50 5.0; human; PMID 8735700)
- Kir2.3 [KCNJ4] (channel blocker, antagonist; pKd 5.0; human; PMID 7969496)
- Kir2.4 [KCNJ14] (inhibitor, non-selective; human)
- RyR1 [RYR1] (antagonist, non-selective; human; mM range)
- RyR2 [RYR2] (antagonist, non-selective; human; mM range)
- RyR3 [RYR3] (antagonist, non-selective; human; mM range)
- TRPC5 [Trpc5] (channel blocker, inhibition; pIC50 3.3; rat; Internal magnesium; PMID 15689561)
- TRPM3 [Trpm3] (channel blocker, antagonist; pIC50 2.0; mouse; PMID 15824111)
- TRPM6 [TRPM6] (activator, non-selective; human)
- TRPM6 [TRPM6] (channel blocker, antagonist; pIC50 3.3; human; PMID 14576148)
- TRPM6 [TRPM6] (channel blocker, non-selective; pIC50 5.5-6.0; human; inward current mediated by monovalent cations is blocked)
- TRPM7 [Trpm7] (channel blocker, antagonist, non-selective; pIC50 2.5; mouse; Reversible inhibition; PMID 11385574)
- TRPV5 [TRPV5] (channel blocker, non-selective; human)
- TRPV6 [TRPV6] (channel blocker, non-selective; human)
- VRAC (channel blocker, non-selective; human)

Ligand: Mg2+